Drain reactions (Cofactors) in an organism that the file does not name
Subsystem of OptFlux repository model iWV1314, a genome-scale metabolic model of an organism that the file does not name. It holds 6 reactions.

Boundary reactions, cytosol, leaves the system: ATP_C10H16N5O13P3; NADPH_C21H30N7O17P3; NADH_C21H29N7O14P2.
Boundary reactions, mitochondria, leaves the system: ATP_C10H16N5O13P3; NADPH_C21H30N7O17P3; NADH_C21H29N7O14P2.